One subsystem of OptFlux repository model iWV1314, a genome-scale metabolic model of an organism that the file does not name: 62 reactions and 45 genes.

- CTP_C9H16N3O14P3 + phosphatidate_C5H7O8PR2 <-> CDP-diacylglycerols_C14H19N3O15P2R2 + diphosphate_H4O7P2 in the mitochondria. Phosphatidate cytidylyltransferase (EC 2.7.7.41), encoded by AO090023000648.
- CTP_C9H16N3O14P3 + phosphatidate_C5H7O8PR2 <-> CDP-diacylglycerols_C14H19N3O15P2R2 + diphosphate_H4O7P2 in the mitochondria. Phosphatidate cytidylyltransferase (EC 2.7.7.41), encoded by AO090012000953.
- CDP-diacylglycerols_C14H19N3O15P2R2 + L-serine_C3H7NO3 <-> CMP_C9H14N3O8P + phosphatidylserine_C8H12NO10PR2 in the mitochondria. Phosphatidylserine synthase (EC 2.7.8.8), encoded by AO090009000203.
- phosphatidylserine_C8H12NO10PR2 -> phosphatidylethanolamines_C7H12NO8PR2 + CO2_CO2 in the mitochondria. Phosphatidylserine decarboxylase (EC 4.1.1.65), encoded by AO090005001124.
- phosphatidylserine_C8H12NO10PR2 -> phosphatidylethanolamines_C7H12NO8PR2 + CO2_CO2 in the mitochondria. Phosphatidylserine decarboxylase (EC 4.1.1.65), encoded by AO090012000733.
- CDP-diacylglycerols_C14H19N3O15P2R2 + sn-glycerol 3-phosphate_C3H9O6P -> CMP_C9H14N3O8P + cardiolipin_C13H18O17P2R4 in the mitochondria. CDP-diacylglycerol-glycerol-3-phosphate 3-phosphatidyltransferase (EC 2.7.8.5), encoded by AO090701000187.
- CDP-diacylglycerols_C14H19N3O15P2R2 + sn-glycerol 3-phosphate_C3H9O6P -> CMP_C9H14N3O8P + cardiolipin_C13H18O17P2R4 in the mitochondria. CDP-diacylglycerol-glycerol-3-phosphate 3-phosphatidyltransferase (EC 2.7.8.5), encoded by ZY135516.
- diacylglycerol pyrophosphate -> phosphate_H3O4P + phosphatidate_C5H7O8PR2 in the cytosol. Diacylglycerol pyrophosphate phosphatase (EC 3.1.3.-, 3.1.3.4), encoded by AO090023000308.
- CTP_C9H16N3O14P3 + phosphatidate_C5H7O8PR2 <-> CDP-diacylglycerols_C14H19N3O15P2R2 + diphosphate_H4O7P2 in the cytosol. Phosphatidate cytidylyltransferase (EC 2.7.7.41), encoded by AO090012000953.
- CDP-diacylglycerols_C14H19N3O15P2R2 + L-serine_C3H7NO3 <-> CMP_C9H14N3O8P + phosphatidylserine_C8H12NO10PR2 in the cytosol. Phosphatidylserine synthase (EC 2.7.8.8), encoded by AO090009000203.
- CDP-ethanolamine_C11H20N4O11P2 + diglycerides_C5H6O5R2 <-> CMP_C9H14N3O8P + phosphatidylethanolamines_C7H12NO8PR2 in the cytosol. Ethanolaminephosphotransferase. (EC 2.7.8.1), encoded by AO090020000334.
- acyl-carrier protein_HSR + phosphatidylethanolamines_C7H12NO8PR2 -> acyl-[acp] (for phospholipids) + L-lysophosphatidylethanolamine in the cytosol. Phospholipase A (EC 3.1.1.4, 3.1.1.32), encoded by AO090012000277.
- acyl-[acp] (for phospholipids) + 1-acyl-sn-glycerol 3-phosphate_C4H8O7PR -> acyl-carrier protein_HSR + phosphatidate_C5H7O8PR2 in the cytosol. 1-acylglycerol-3-phosphate acyltransferase (EC 2.3.1.51), encoded by AO090011000843.
- acyl-carrier protein_HSR + phosphatidylcholines_C10H19NO8PR2 -> acyl-[acp] (for phospholipids) + lysophosphatidylcholine_C10H22NO7P in the cytosol. Phospholipase A (EC 3.1.1.4, 3.1.1.32), encoded by AO090012000277.
- glycerone phosphate_C3H7O6P + acyl-[acp] (for phospholipids) -> acyl-carrier protein_HSR + acylglycerone phosphates in the cytosol. Glycerol-3-phosphate acyltransferase (EC 2.3.1.15), encoded by AO090701000835.
- NADPH_C21H30N7O17P3 + acylglycerone phosphates -> NADP(+)_C21H28N7O17P3 + 1-acyl-sn-glycerol 3-phosphate_C4H8O7PR in the cytosol. Acylglycerone-phosphate reductase (EC 1.1.1.101), encoded by AO090012000690.
- NADPH_C21H30N7O17P3 + acylglycerone phosphates -> NADP(+)_C21H28N7O17P3 + 1-acyl-sn-glycerol 3-phosphate_C4H8O7PR in the cytosol. Acylglycerone-phosphate reductase (EC 1.1.1.101), encoded by AO090001000150.
- sn-glycerol 3-phosphate_C3H9O6P + acyl-[acp] (for phospholipids) -> acyl-carrier protein_HSR + 1-acyl-sn-glycerol 3-phosphate_C4H8O7PR in the cytosol. Glycerol-3-phosphate acyltransferase (EC 2.3.1.15), encoded by AO090003001084.
- sn-glycerol 3-phosphate_C3H9O6P + acyl-[acp] (for phospholipids) -> acyl-carrier protein_HSR + 1-acyl-sn-glycerol 3-phosphate_C4H8O7PR in the cytosol. Glycerol-3-phosphate acyltransferase (EC 2.3.1.15), encoded by AO090701000835.
- glycerone phosphate_C3H7O6P + acyl-[acp] (for phospholipids) -> acyl-carrier protein_HSR + acylglycerone phosphates in the cytosol. Glycerol-3-phosphate acyltransferase (EC 2.3.1.15), encoded by AO090003001084.
- H2O_H2O + lysophosphatidylcholine_C10H22NO7P -> Glycerophosphocholine_C8H21NO6P + monocarboxylic acid anion_CO2R in the cytosol. Lysophospholipase (EC 3.1.1.5), encoded by AO090023000685.
- H2O_H2O + lysophosphatidylcholine_C10H22NO7P -> Glycerophosphocholine_C8H21NO6P + monocarboxylic acid anion_CO2R in the cytosol. Lysophospholipase (EC 3.1.1.5), encoded by AO090120000172.
- H2O_H2O + lysophosphatidylcholine_C10H22NO7P -> Glycerophosphocholine_C8H21NO6P + monocarboxylic acid anion_CO2R in the cytosol. Lysophospholipase (EC 3.1.1.5), encoded by AO090701000473.
- H2O_H2O + lysophosphatidylcholine_C10H22NO7P -> Glycerophosphocholine_C8H21NO6P + monocarboxylic acid anion_CO2R in the cytosol. Lysophospholipase (EC 3.1.1.5), encoded by AO090012000680.
- H2O_H2O + lysophosphatidylcholine_C10H22NO7P -> Glycerophosphocholine_C8H21NO6P + monocarboxylic acid anion_CO2R in the cytosol. Lysophospholipase (EC 3.1.1.5), encoded by AO090012000680.
- H2O_H2O + lysophosphatidylcholine_C10H22NO7P -> Glycerophosphocholine_C8H21NO6P + monocarboxylic acid anion_CO2R in the cytosol. Lysophospholipase (EC 3.1.1.5), encoded by AO090701000473.
- H2O_H2O + lysophosphatidylcholine_C10H22NO7P -> Glycerophosphocholine_C8H21NO6P + monocarboxylic acid anion_CO2R in the cytosol. Lysophospholipase (EC 3.1.1.5), encoded by AO090102000492.
- H2O_H2O + lysophosphatidylcholine_C10H22NO7P -> Glycerophosphocholine_C8H21NO6P + monocarboxylic acid anion_CO2R in the cytosol. Lysophospholipase (EC 3.1.1.5), encoded by AO090023000685.
- CTP_C9H16N3O14P3 + phosphatidate_C5H7O8PR2 <-> CDP-diacylglycerols_C14H19N3O15P2R2 + diphosphate_H4O7P2 in the cytosol. Phosphatidate cytidylyltransferase (EC 2.7.7.41), encoded by AO090023000648.
- CDP-diacylglycerols_C14H19N3O15P2R2 + myo-inositol_C6H12O6 -> CMP_C9H14N3O8P + 1-phosphatidyl-1D-myo-inositols_C11H17O13PR2 in the cytosol. Phosphatidylinositol synthase (EC 2.7.8.11), encoded by AO090003001013.
- ATP_C10H16N5O13P3 + 1-phosphatidyl-1D-myo-inositols_C11H17O13PR2 -> ADP_C10H15N5O10P2 + 1-phosphatidyl-1D-myo-inositol 3-phosphates_C11H18O16P2R2 in the cytosol. Phosphatidylinositol 3-kinase (EC 2.7.1.137), encoded by AO090011000608.
- H2O_H2O + 1-phosphatidyl-1D-myo-inositol 3-phosphates_C11H18O16P2R2 -> phosphate_H3O4P + 1-phosphatidyl-1D-myo-inositol 4,5-bisphosphates_C11H19O19P3R2 in the cytosol. Phosphatidylinositol-3,4,5-trisphosphate 3-phosphatase (EC 3.1.3.67), encoded by ZY006430.
- 1-phosphatidyl-1D-myo-inositol 4,5-bisphosphates_C11H19O19P3R2 -> 1D-myo-inositol 1,4,5-trisphosphate_C6H15O15P3 + diglycerides_C5H6O5R2 in the cytosol. Phosphoinositide phospholipase C (EC 3.1.4.11), encoded by AO090005001492.
- CDP-choline_C14H26N4O11P2 + diglycerides_C5H6O5R2 -> CMP_C9H14N3O8P + phosphatidylcholines_C10H19NO8PR2 in the cytosol. Ethanolaminephosphotransferase. (EC 2.7.8.2), encoded by AO090020000334.
- H2O_H2O + phosphatidylcholines_C10H19NO8PR2 -> choline_C5H14NO + phosphatidate_C5H7O8PR2 in the cytosol. Phospholipase D (EC 3.1.4.4), encoded by AO090005000433.
- phosphatidate_C5H7O8PR2 -> phosphate_H3O4P + diglycerides_C5H6O5R2 in the cytosol. Diacylglycerol pyrophosphate phosphatase (EC 3.1.3.-, 3.1.3.4), encoded by AO090023000635.
- CDP-choline_C14H26N4O11P2 + diglycerides_C5H6O5R2 -> CMP_C9H14N3O8P + phosphatidylcholines_C10H19NO8PR2 in the cytosol. Diacylglycerol cholinephosphotransferase (EC 2.7.8.2), encoded by AO090005000648.
- H2O_H2O + phosphatidylcholines_C10H19NO8PR2 -> choline_C5H14NO + phosphatidate_C5H7O8PR2 in the cytosol. Phospholipase D (EC 3.1.4.4), encoded by AO090102000204.
- phosphatidate_C5H7O8PR2 -> phosphate_H3O4P + diglycerides_C5H6O5R2 in the cytosol. Diacylglycerol pyrophosphate phosphatase (EC 3.1.3.-, 3.1.3.4), encoded by AO090023000308.
- phosphatidate_C5H7O8PR2 -> phosphate_H3O4P + diglycerides_C5H6O5R2 in the cytosol. Diacylglycerol pyrophosphate phosphatase (EC 3.1.3.-, 3.1.3.4), encoded by AO090103000232.
- phosphatidate_C5H7O8PR2 -> phosphate_H3O4P + diglycerides_C5H6O5R2 in the cytosol. Diacylglycerol pyrophosphate phosphatase (EC 3.1.3.-, 3.1.3.4), encoded by AO090012000871.
- phosphatidate_C5H7O8PR2 + ammonium hydroxide -> H2O_H2O + phosphatidylamine in the cytosol. Spontaneous conversion, no gene assigned.
- H2O_H2O + phosphatidylcholines_C10H19NO8PR2 -> choline_C5H14NO + phosphatidate_C5H7O8PR2 in the cytosol. Phospholipase D (EC 3.1.4.4), encoded by AO090020000034.
- H2O_H2O + phosphatidylcholines_C10H19NO8PR2 -> choline_C5H14NO + phosphatidate_C5H7O8PR2 in the cytosol. Phospholipase D (EC 3.1.4.4), encoded by ZY111104.
- 1-phosphatidyl-1D-myo-inositol 4,5-bisphosphates_C11H19O19P3R2 -> 1D-myo-inositol 1,4,5-trisphosphate_C6H15O15P3 + diglycerides_C5H6O5R2 in the cytosol. Phosphoinositide phospholipase C (EC 3.1.4.11), encoded by AO090003000530.
- 1-phosphatidyl-1D-myo-inositol 4,5-bisphosphates_C11H19O19P3R2 -> 1D-myo-inositol 1,4,5-trisphosphate_C6H15O15P3 + diglycerides_C5H6O5R2 in the cytosol. Phosphoinositide phospholipase C (EC 3.1.4.11), encoded by AO090012000557.
- 1-phosphatidyl-1D-myo-inositol 4,5-bisphosphates_C11H19O19P3R2 -> 1D-myo-inositol 1,4,5-trisphosphate_C6H15O15P3 + diglycerides_C5H6O5R2 in the cytosol. Phosphoinositide phospholipase C (EC 3.1.4.11), encoded by AO090005001493.
- ATP_C10H16N5O13P3 + 1-phosphatidyl-1D-myo-inositols_C11H17O13PR2 -> ADP_C10H15N5O10P2 + 1-phosphatidyl-1D-myo-inositol 3-phosphates_C11H18O16P2R2 in the cytosol. Phosphatidylinositol 3-kinase (EC 2.7.1.137), encoded by AO090120000393.
- ATP_C10H16N5O13P3 + 1-phosphatidyl-1D-myo-inositols_C11H17O13PR2 -> ADP_C10H15N5O10P2 + 1-phosphatidyl-1D-myo-inositol 3-phosphates_C11H18O16P2R2 in the cytosol. Phosphatidylinositol 3-kinase (EC 2.7.1.137), encoded by AO090206000006.
- ATP_C10H16N5O13P3 + 1-phosphatidyl-1D-myo-inositols_C11H17O13PR2 -> ADP_C10H15N5O10P2 + 1-phosphatidyl-1D-myo-inositol 3-phosphates_C11H18O16P2R2 in the cytosol. Phosphatidylinositol 3-kinase (EC 2.7.1.137), encoded by AO090020000426.
- ATP_C10H16N5O13P3 + 1-phosphatidyl-1D-myo-inositols_C11H17O13PR2 -> 1-phosphatidyl-1D-myo-inositol 4-phosphates_C11H18O16P2R2 + ADP_C10H15N5O10P2 in the cytosol. Phosphatidylinositol 4-kinase (EC 2.7.1.67), encoded by AO090026000840.
- 1-phosphatidyl-1D-myo-inositol 4-phosphates_C11H18O16P2R2 + ATP_C10H16N5O13P3 -> 1-phosphatidyl-1D-myo-inositol 4,5-bisphosphates_C11H19O19P3R2 + ADP_C10H15N5O10P2 in the cytosol. Phosphatidylinositol-4-phosphate 5-kinase (EC 2.7.1.68), encoded by AO090020000081.
- ATP_C10H16N5O13P3 + 1-phosphatidyl-1D-myo-inositols_C11H17O13PR2 -> 1-phosphatidyl-1D-myo-inositol 4-phosphates_C11H18O16P2R2 + ADP_C10H15N5O10P2 in the cytosol. Phosphatidylinositol 4-kinase (EC 2.7.1.67), encoded by AO090026000314.
- CDP-diacylglycerols_C14H19N3O15P2R2 + myo-inositol_C6H12O6 -> CMP_C9H14N3O8P + 1-phosphatidyl-1D-myo-inositols_C11H17O13PR2 in the cytosol. Phosphatidylinositol synthase (EC 2.7.8.11), encoded by AO090005001121.
- S-adenosyl-L-methionine_C15H22N6O5S + phosphatidylethanolamines_C7H12NO8PR2 -> S-adenosyl-L-homocysteine_C14H20N6O5S + phosphatidyl-N-methylethanolamines_C8H14NO8PR2 in the cytosol. Phosphatidylethanolamine N-methyltransferase (EC 2.1.1.17), encoded by AO090012000204.
- phosphatidyl-N-methylethanolamines_C8H14NO8PR2 + S-adenosyl-L-methionine_C15H22N6O5S -> S-adenosyl-L-homocysteine_C14H20N6O5S + phosphatidyl-N-dimethylethanolamine_C9H16NO8PR2 in the cytosol. Phospholipid methyltransferase (EC 2.1.1.71), encoded by AO090005001620.
- S-adenosyl-L-methionine_C15H22N6O5S + phosphatidyl-N-dimethylethanolamine_C9H16NO8PR2 -> S-adenosyl-L-homocysteine_C14H20N6O5S + phosphatidylcholines_C10H19NO8PR2 in the cytosol. Phospholipid methyltransferase (EC 2.1.1.71), encoded by AO090005001620.
- phosphatidylserine_C8H12NO10PR2 -> phosphatidylethanolamines_C7H12NO8PR2 + CO2_CO2 in the cytosol. Phosphatidylserine decarboxylase (EC 4.1.1.65), encoded by AO090005001124.
- phosphatidylserine_C8H12NO10PR2 -> phosphatidylethanolamines_C7H12NO8PR2 + CO2_CO2 in the cytosol. Phosphatidylserine decarboxylase (EC 4.1.1.65), encoded by AO090012000733.
- phosphatidylserine_C8H12NO10PR2 -> phosphatidylethanolamines_C7H12NO8PR2 + CO2_CO2 in the cytosol. Phosphatidylserine decarboxylase (EC 4.1.1.65), encoded by ZY110723.
- phosphatidylglycerophosphate_C8H14O13P2R2 -> phosphate_H3O4P + phosphatidylglycerol_C8H13O10PR2 in the mitochondria. Phosphatidylglycerol phosphate phosphatase (EC 3.1.3.27), no gene assigned.
- diacylglycerol pyrophosphate -> phosphate_H3O4P + phosphatidate_C5H7O8PR2 in the cytosol. Diacylglycerol pyrophosphate phosphatase (EC 3.1.3.-, 3.1.3.4), encoded by AO090023000635.

Genes: AO090011000843, AO090012000953, AO090020000334, AO090005000648, AO090023000648, AO090009000203, AO090003001013, AO090005001121, AO090005001124, AO090012000733, ZY110723, AO090012000690, AO090001000150, AO090011000608, AO090120000393, AO090206000006, AO090020000426, AO090005001492, AO090003000530, AO090012000557, AO090005001493, AO090026000840, AO090020000081, ZY006430, AO090026000314, AO090012000277, AO090005000433, AO090023000685, AO090120000172, AO090701000473, AO090102000204, AO090020000034, ZY111104, AO090012000680, AO090023000308, AO090023000635, AO090103000232, AO090012000871, AO090701000187, ZY135516, AO090005001620, AO090012000204, AO090102000492, AO090701000835, AO090003001084

Subsystem: Phospholipid metabolism